MNXR201621: reaction in the MetaNetX namespace

Reaction: 2 PMF [side 1] + glycyl-L-glutamate [side 1] = 2 PMF [side 2] + glycyl-L-glutamate [side 2]
Mass and charge balanced. Transport between compartments.

The same reaction in each source database:
- Rhea 71691: glycyl-L-glutamate(out) + 2 H(+)(out) = glycyl-L-glutamate(in) + 2 H(+)(in)
